Curated chemical-gene interactions, Comparative Toxicogenomics Database
Organism: Mus musculus

Interactions in context:
- the compound inhibits the reaction [SLC39A14 protein results in increased uptake of Iron] (PMID 16950869)

Compound: 4,7-diphenylphenanthroline sulfonate (MeSH C002850)
